Pathway: sphingolipid metabolism
Organism: Yarrowia lipolytica (strain CLIB 122 / E 150) (Yeast) (Candida lipolytica)

Class: Lipid metabolism

Member: 3-ketodihydrosphingosine reductase TSC10, gene TSC10 (YALI0B17688g), UniProt Q6CE86, EC 1.1.1.102
  3-oxosphinganine + NADPH + H(+) => sphinganine + NADP(+) [RHEA:22640]
  Location: Endoplasmic reticulum membrane; Single-pass membrane protein
  Function: Catalyzes the reduction of 3'-oxosphinganine (3-ketodihydrosphingosine/KDS) to sphinganine (dihydrosphingosine/DHS), the second step of de novo sphingolipid biosynthesis.
